Enzyme: L-fucose isomerase
EC 5.3.1.25
Class: Isomerases > Intramolecular oxidoreductases > Interconverting aldoses and ketoses, and related compounds
Systematic name: L-fucose aldose-ketose-isomerase

[Reaction]
L-fucopyranose = L-fuculose

[Reactions in KEGG]
L-Fucose <=> L-Fuculose (R03163)

[Substrates]
L-fucopyranose

[Products]
L-fuculose

[Pathways]
Fructose and mannose metabolism (map00051)
Metabolic pathways (map01100)
Microbial metabolism in diverse environments (map01120)

[Comment]
Requires a divalent metal ion (the enzyme from the bacterium Escherichia coli prefers Mn2+). The enzyme binds the closed form of the sugar and catalyses ring opening to generate a form of open-chain conformation that facilitates the isomerization reaction, which proceeds via an ene-diol mechanism [3]. The enzyme from Escherichia coli can also convert D-arabinose to D-ribulose [1]. The enzyme from the thermophilic bacterium Caldicellulosiruptor saccharolyticus also converts D-altrose to D-psicose and L-galactose to L-tagatose [4].

[Orthologs]
L-fucose/D-arabinose isomerase (fucI, K01818): E. coli fucI

[History]
EC 5.3.1.25 created 1999

[References]
GREEN M and COHEN SS. Enzymatic conversion of L-fucose to L-fuculose. J Biol Chem 219:557-68 (1956) PMID:13319278
Lu Z and Lin EC. The nucleotide sequence of Escherichia coli genes for L-fucose dissimilation. Nucleic Acids Res 17:4883-4 (1989) PMID:2664711
Seemann JE and Schulz GE. Structure and mechanism of L-fucose isomerase from Escherichia coli. J Mol Biol 273:256-68 (1997) PMID:9367760
Ju YH and Oh DK. Characterization of a recombinant L-fucose isomerase from Caldicellulosiruptor saccharolyticus that isomerizes L-fucose, D-arabinose, D-altrose, and L-galactose. Biotechnol Lett 32:299-304 (2010) PMID:19856146
